MNXR111179: beta-carotene,reduced ferredoxin [iron-sulfur] cluster:oxygen 3-oxidoreductase

Reaction: all-trans-beta-carotene + 2 a reduced ferredoxin [iron-sulfur] cluster + 2 H(+) + O2 = 2 an oxidized ferredoxin [iron-sulfur] cluster + beta-cryptoxanthin + H2O
Mass and charge balanced.
Compounds:
- all-trans-beta-carotene (MNXM1108250; chebi:17579), C40H56, charge 0, SMILES CC1=C(/C=C/C(C)=C/C=C/C(C)=C/C=C/C=C(C)/C=C/C=C(C)/C=C/C2=C(C)CCCC2(C)C)C(C)(C)CCC1
- a reduced ferredoxin [iron-sulfur] cluster (MNXM169; metacycM:Reduced-ferredoxins), Fe2S2*8, charge 1, SMILES [*][*][Fe+2]1([*][*])[S-2][Fe+3]([*][*])([*][*])[S-2]1
- H(+) (MNXM1; mnx:PROTON), H, charge 1, SMILES [H+]
- O2 (MNXM735438; chebi:15379), O2, charge 0, SMILES O=O
- an oxidized ferredoxin [iron-sulfur] cluster (MNXM178; metacycM:Oxidized-ferredoxins), Fe2S2*8, charge 2, SMILES [*][*][Fe+3]1([*][*])[S-2][Fe+3]([*][*])([*][*])[S-2]1
- beta-cryptoxanthin (MNXM729605; chebi:10362), C40H56O, charge 0, SMILES CC1=C(/C=C/C(C)=C/C=C/C(C)=C/C=C/C=C(C)/C=C/C=C(C)/C=C/C2=C(C)C[C@@H](O)CC2(C)C)C(C)(C)CCC1
- H2O (WATER; mnx:WATER), H2O, charge 0, SMILES [H]O[H]
EC numbers: 1.14.-.-; 1.14.13.-; 1.14.15.24 (beta-carotene 3-hydroxylase)

The same reaction in each source database:
- KEGG R07558 (beta-carotene,reduced ferredoxin [iron-sulfur] cluster:oxygen 3-oxidoreductase): beta-Carotene + 2 Reduced ferredoxin + H+ + Oxygen <=> beta-Cryptoxanthin + 2 Oxidized ferredoxin + H2O
- MetaCyc RXN-8025 (CrtZ; beta-carotene 3,3'-monooxygenase; beta-carotene,NADH:oxygen 3-oxidoreductase): beta-carotene + dioxygen + 2 a reduced ferredoxin [iron-sulfur] cluster + 2 H+ => beta-cryptoxanthin + H2O + 2 an oxidized ferredoxin [iron-sulfur] cluster
